SIPA1L3 (signal-induced proliferation-associated 1 like 3)
Signalling relations curated in SPIKE. Organism: Homo sapiens.

Upstream: CREB1 activates (+) SIPA1L3 by transcription regulation. CREB1 TF target genes [Sherman 2010, PMID 20864035]
Interacts with: SFN [PMID 15778465]; YWHAZ [PMID 15161933]